Category: Squamous cell carcinoma
Organism: Homo sapiens
Source: CPAD, cancer

Members (60):
AGER, AURKA, AXL, BMP4, CADM1, CAV1, CCL19, CCN1, CCR7, CDH13, CXCL12, CXCR4, FAM168A, FRAT1, FZD2, G6PD, HK2, HOXB9, HTRA1, ID2, IL17A, ITGAV, KIF2A, KLK4, KPNA2, LGALS3, LRIG1, MAPRE1, MCM7, MDK, MT1X, MTDH, MUC4, NEFH, NOX1, PBXIP1, PDGFD, PDPN, PIK3C2B, PRDX1, PTRH2, PTTG1, RAB23, RELA, S100A4, S100A7, SALL4, SFRP2, SLC9A9, SOX1
SOX2, SQSTM1, TFPI2, TGFA, TGFB1, TMPRSS11E, TRAF4, TRIM14, YAP1, YBX1